MNXR203823: reaction in the MetaNetX namespace

Reaction: N(4)-{beta-D-GlcNAc-(1->2)-alpha-D-Man-(1->3)-[beta-D-GlcNAc-(1->2)-alpha-D-Man-(1->6)]-beta-D-Man-(1->4)-beta-D-GlcNAc-(1->4)-beta-D-GlcNAc}-L-asparaginyl-[protein] (MNXM1090655) + UDP-alpha-D-galactose (MNXM1104754) = UDP (MNXM1102128) + an N(4)-{beta-D-Gal-(1->4)-beta-D-GlcNAc-(1->2)-alpha-D-Man-(1->3)-[beta-D-GlcNAc-(1->2)-alpha-D-Man-(1->6)]-beta-D-Man-(1->4)-beta-D-GlcNAc-(1->4)-beta-D-GlcNAc}-L-asparaginyl-[protein] (MNXM1563550)
Not balanced or not checked.

The same reaction in each source database:
- Rhea 83975: N(4)-{beta-D-GlcNAc-(1->2)-alpha-D-Man-(1->3)-[beta-D-GlcNAc-(1->2)-alpha-D-Man-(1->6)]-beta-D-Man-(1->4)-beta-D-GlcNAc-(1->4)-beta-D-GlcNAc}-L-asparaginyl-[protein] + UDP-alpha-D-galactose = an N(4)-{beta-D-Gal-(1->4)-beta-D-GlcNAc-(1->2)-alpha-D-Man-(1->3)-[beta-D-GlcNAc-(1->2)-alpha-D-Man-(1->6)]-beta-D-Man-(1->4)-beta-D-GlcNAc-(1->4)-beta-D-GlcNAc}-L-asparaginyl-[protein] + UDP + H(+)
